MNXR134469: 2-Amino-4-oxo-6-(erythro-1',2',3'-trihydroxypropyl)-7,8-

Reaction: 2-Amino-4-oxo-6-(1',2'-dioxoprolyl)-7,8-dihydroxypteridine + 3 phosphate = 2-amino-4-oxo-6-(erythro-1,2,3-trihydroxypropyl)-7,8-dihydroxypteridine triphosphate + 3 H2O
Not balanced or not checked.
Compounds:
- 2-Amino-4-oxo-6-(1',2'-dioxoprolyl)-7,8-dihydroxypteridine (MNXM1371125; seedM:cpd03112), C9H9N5O5, charge 0, SMILES CC(=O)C(=O)C1=NC2=C(N=C(N)NC2=O)N(O)C1O
- phosphate (MNXM9; chebi:43474), HO4P, charge -2, SMILES [H]OP(=O)([O-])[O-]
- 2-amino-4-oxo-6-(erythro-1,2,3-trihydroxypropyl)-7,8-dihydroxypteridine triphosphate (MNXM34849; chebi:28210)
- H2O (WATER; mnx:WATER), H2O, charge 0, SMILES [H]O[H]
EC numbers: 4.2.3.12 (6-pyruvoyltetrahydropterin synthase)

The same reaction in each source database:
- ModelSEED rxn03237 (2-Amino-4-oxo-6-(erythro-1',2',3'-trihydroxypropyl)-7,8-; dihydroxypteridine triphosphate): 3 H2O + 2-Amino-4-oxo-6-(erythro-1',2',3'-trihydroxypropyl)-7,8- dihydroxypteridine triphosphate = 3 Phosphate + 2-Amino-4-oxo-6-(1',2'-dioxoprolyl)-7,8-dihydroxypteridine
